# Calcineurin-Calmodulin complex, beta-R1 variant
Organism: Homo sapiens
Complex Portal accession: CPX-1009
Also called: Protein phosphatase 2B complex; Protein phosphatase 3 complex; PP2BB-CANB1-CALM complex; PP2B complex; CALM1:PPP3CB:PPP3R1; CALM2:PPP3CB:PPP3R1; CALM3:PPP3CB:PPP3R1; CnA-CnB-Calm complex
Assembly: Heterotrimer

A calcium-dependent, calmodulin-stimulated protein phosphatase complex that is activated by elevated cytoplasmic calcium ion concentrations. Important for many cellular activities such as homeostasis, angiogenesis, myogenesis, adipogenesis, osteogenesis, chondrocyte differentiation, cardiovascular system development, pancreatic beta-cell proliferation, hair follicle cell differentiation and remodeling, and activities of cells of the immune. Plays a pivotal role during nervous system development and in various functions of mature central and peripheral nervous system. Regulates the NFAT signaling cascade by binding to and dephosphorylating NFAT leading to nuclear translocation of this larger complex and increasing the DNA-binding affinity of the NFAT family of transcription factors. Calcineurin also promotes nuclear retention of NFAT by masking nuclear export signals (NES) and preventing NES-dependent nuclear export. Altered calcineurin-NFAT activation can mediate both neuroprotective and neurodegenerative signals and is linked to pathological features of neurodegenerative diseases such as amyotrophic lateral sclerosis, Huntingtons, Parkinsons, and Alzheimers diseases. Modulates Ca2+-dependent inactivation (CDI) of voltage-gated L-type Ca2+ channels. CDI is initiated by Ca2+ binding to channel-associated calmodulin and subsequent activation of calcineurin, which is targeted to L channels by the A-kinase-anchoring protein AKAP5 (CPX-674). Channel activity is activated by phosphorylation of AKAP5-bound Protein Kinase A.

Properties: Calcineurin substrates share a recognition sequence of the formula PxIxIT. At low calcium concentrations, the catalytic subunit (CnA) PPP3CA exists in an inactive state, where the autoinhibitory domain (AID) binds to the active-site cleft of the catalytic domain. Upon an increase in calcium concentration the regulatory subunits Calcineurin B (PPP3R1) and Calmodulin each bind four calcium ions causing a conformational change of the regulatory domain of CnA which leads to activation of the phosphatase.

Gene Ontology: negative regulation of calcium ion import across plasma membrane (GO:1905949); calmodulin-dependent protein phosphatase activity (GO:0033192); cytosol (GO:0005829); positive regulation of calcineurin-NFAT signaling cascade (GO:0070886); calcineurin complex (GO:0005955)

Components:
1. iron(3+) (CHEBI:29034), 1 copy
2. zinc(2+) (CHEBI:29105), 1 copy
3. calcium(2+) (CHEBI:29108), 8 copies
4. PPP3CB (Serine/threonine-protein phosphatase 2B catalytic subunit beta isoform, UniProt P16298), 1 copy
5. PPP3R1 (Calcineurin subunit B type 1, UniProt P63098), 1 copy
6. one of CALM1 (Calmodulin-1, UniProt P0DP23), CALM2 (Calmodulin-2, UniProt P0DP24), CALM3 (Calmodulin-3, UniProt P0DP25), 1 copy

EC: 3.1.3.16
Rhea reactions: RHEA:20629, RHEA:47004
Reactome: R-HSA-2025947
PDB structures: 4or9, 4orc, 4ora
Evidence: biological system reconstruction evidence based on inference from background scientific knowledge used in manual assertion (ECO:0005547)
References: PMID 15757646, PMID 27597899, PMID 11123943, PMID 17640527, PMID 9660947, PMID 22688515, PMID 22343722, PMID 8631904, PMID 18296442, PMID 11015619